atp7a (ZFIN:ZDB-GENE-060825-45)
Organism: Danio rerio
Type: Gene Ontology causal activity model

Annotated activities:
- atp7a acts causally upstream of or within response to copper ion [PMID 16890543]
- atp7a acts causally upstream of or within response to metal ion [PMID 18987288]